# Potassium voltage-gated channel delayed rectifier subfamily S member 3 (gene KCNS3, UniProt Q5BLW6, BMDBP02648)

Organism: Bos taurus
Type: enzyme
General function: Inorganic ion transport and metabolism

## Associated metabolites
Potassium